Caption: Predicted alternative metabolic paths in the pentose phosphate pathway. The compounds (D-xylulose-5P and glycerone phosphate) highlighted in gold represent the predicted alternative paths to the final product. The compound (sedoheptulose 1,7 biphosphate) highlighted in blue is the predicted nonannotated compound in the pathway.
Paper: Computational Identification of Metabolic Pathways of Plasmodium falciparum using the k-Shortest Path Algorithm. Jelili Oyelade, et al. Int J Genomics. 2019;2019:1750291. PMC6791207, F5
Pathway figure: Predicted alternative metabolic paths in the pentose phosphate pathway
